CSN2 (casein beta)
Signalling relations curated in SPIKE. Organism: Homo sapiens.

- Upstream: ATM regulates (effect not stated) CSN2 by phosphorylation. Shelly
- Upstream: STAT5A activates (+) CSN2 by transcription regulation [Williams 2004, PMID 15534001]
- Interacts with: RAC1 (Y2H) [PMID 20936779]; TOLLIP (Y2H) [PMID 20936779]; SNAI1 [PMID 19411070]; IKBKE (IP) [PMID 17353931]; NFYC (Y2H) [PMID 20936779]; CDC42 (Y2H) [PMID 20936779]; GRB2 (Y2H) [PMID 20936779]